# betaggt-I, beta subunit of type I geranylgeranyl transferase (Drosophila melanogaster)

Lipid-related gene in the LIPID MAPS Proteome Database (LMP008842). Gene ID 33704. UniProt Q24173, M9PEL6.

Synonyms: beta GGT-I; beta-GGT; betaGGT-I; betaGGTI; bro3; CG3469; Dmel\CG3469; ggt-1; ggt1; GGT1; SR2-2
Map Location: 25B4-25B4
GO function: CAAX-protein geranylgeranyltransferase activity (IEA); protein geranylgeranyltransferase activity (ISS)
GO process: embryonic heart tube development (IMP); metabolic process (ISS); neurogenesis (IMP); positive regulation of ERK1 and ERK2 cascade (IGI); positive regulation of Ras protein signal transduction (IGI)
Domains: Prenyltransferase/squalene oxidase; Terpenoid cyclases/protein prenyltransferase alpha-alpha toroid